# Zip3-Prkcz-Gabrr3 complex

Organism: Rattus norvegicus
Source: CORUM
Cell line: brain
Purification: pull down
Reference: PMID 12431995

The authors analysed the splice variant Zip3. Zip3 was able to form homo- and heterodimers and bound to PKC-zeta and Kv-beta 2. Furthermore, Zip3 interacted with GABAC receptor rho subunits using a different binding site, allowing simultaneous binding of rho subunits and PKC-zeta in vitro. These results suggest a possible formation of a PKC-zeta /ZIP3/GABAC receptor containing macromolecular complex.

Subunits (3):
- Gabrr3 (gamma-aminobutyric acid type A receptor subunit rho3): Gamma-aminobutyric acid receptor subunit rho-3
- Prkcz (protein kinase C, zeta): Protein kinase C zeta type
- Sqstm1 (sequestosome 1): Sequestosome-1

Functions: receptor regulator activity; response to stimulus
